# PAPSS1
Organism: Homo sapiens

Complexes listed under this subunit:
1. PAPSS1 x2 [PDB; PDB:2ofw, PDB:1xnj, PDB:2pez, PDB:1x6v, PDB:2qjf, PDB:1xjq, PDB:2ofx, PDB:2pey]